One subsystem of Swainston2016 - Reconstruction of human metabolic network (Recon 2.2) (BioModels MODEL1603150001), a genome-scale metabolic model of Homo sapiens: 8 reactions.

1. R group artificial flux
   icosanoyl-CoA + 4 H+ → fatty acyl-CoA  (cytoplasm)

2. R total flux 2 position
   fatty acyl-CoA + fatty acyl-CoA → 2 fatty acyl-CoA  (cytoplasm)

3. R group coenzyme a ligase
   H2O + fatty acyl-CoA → 5 H+ + coenzyme A(4-) + fatty acid anion  (cytoplasm)
   Note: HR fatty acid metabolism - R groups = acyl groups, Rtotal, Rtotal2, Rtotal3 correspond to three possible acyl groups added to glycerol Carbon stoichiometry normalized wrt C16 R1 - C16 groups R2 - essential FA + associated derivatives R3 - non-essential, dietary FA (C18) R4 - monounsaturated FA R5 -other (C26, C24) NJ

4. R group to palmitate conversion
   fatty acyl-CoA ⇌ palmitoyl-CoA(4-) + 4 H+  (cytoplasm)
   Note: cytosolic conversion of pooled FA into palmitate (so subsequent transport into mit w/ FA oxidation can occur). Since Carbon stoichiometry normalized wrt C16 ratio between Rgroupcoa and pmtcoa is 1:1 HR fatty acid metabolism - R groups = acyl groups, Rtotal, Rtotal2, Rtotal3 correspond to three possible acyl groups added to glycerol R1 - C16 groups R2 - essential FA + associated derivatives R3 - non-essential, dietary FA (C18) R4 - monounsaturated FA R5 -other (C26, C24) NJ

5. R group artificial flux
   stearoyl-CoA(4-) + 4 H+ → fatty acyl-CoA  (cytoplasm)

6. R group artificial flux
   tetracosanoyl-CoA(4-) + 4 H+ → fatty acyl-CoA  (cytoplasm)

7. R group to palmitate conversion
   fatty acyl-CoA ⇌ palmitoyl-CoA(4-) + 4 H+  (mitochondrion)
   Note: cytosolic conversion of pooled FA into palmitate (so subsequent transport into mit w/ FA oxidation can occur). Since Carbon stoichiometry normalized wrt C16 ratio between Rgroupcoa and pmtcoa is 1:1 HR fatty acid metabolism - R groups = acyl groups, Rtotal, Rtotal2, Rtotal3 correspond to three possible acyl groups added to glycerol R1 - C16 groups R2 - essential FA + associated derivatives R3 - non-essential, dietary FA (C18) R4 - monounsaturated FA R5 -other (C26, C24) NJ

8. R group artificial flux (C16:1)
   FADH2(2-) [mitochondrion] + (E)-hexadec-2-enoyl-CoA(4-) [cytoplasm] + 4 H+ [mitochondrion] → FAD [mitochondrion] + fatty acyl-CoA [cytoplasm]

Subsystem: R group synthesis